# Chlorpheniramine H1-Antihistamine Immune Response Action Pathway (SMP0175134, PW176821)

Organism: Homo sapiens
Category: Metabolite Pathway / Drug Action

## Proteins
Nuclear factor NF-kappa-B p105 subunit (NFKB1, P19838); Inositol 1,4,5-trisphosphate receptor type 1 (ITPR1, Q14643); Protein kinase C alpha type (PRKCA, P17252); Voltage-dependent P/Q-type calcium channel subunit alpha-1A (CACNA1A, O00555); Voltage-dependent L-type calcium channel subunit beta-1 (CACNB1, Q02641); Voltage-dependent calcium channel subunit alpha-2/delta-2 (CACNA2D2, Q9NY47); Histamine H1 receptor (HRH1, P35367); Phospholipase

## Genes in the diagram
PRKCB, GNAQ, PLCB1

## Compounds and other labels in the diagram
Antigen; Calcium; Chlorpheniramine; diacylglycerol; Histamine; Inhibition; Inositol 1,4,5-trisphosphate; Phosphatidylinositol 4,5-bisphosphate; Protein

## Summary
Chlorpheniramine is a histamine-H1 receptor antagonist indicated for the management of symptoms associated with upper respiratory allergies. H1-antihistamines interfere with the agonist action of histamine at the H1 receptor and are administered to attenuate inflammatory process in order to treat conditions such as allergic rhinitis, allergic conjunctivitis, and urticaria. H1-antihistamines act on H1 receptors in T-cells to inhibit the immune response, in blood vessels to constrict dilated blood vessels, and in smooth muscles of lungs and intestines to relax those muscles. H1-antihistamines interfere with the agonist action of histamine at the H1 receptor and are administered to attenuate inflammatory process in order to treat conditions such as allergic rhinitis, allergic conjunctivitis, and urticaria. Reducing the activity of the NF-κB immune response transcription factor through the phospholipase C and the phosphatidylinositol (PIP2) signalling pathways also decreases antigen presentation and the expression of pro-inflammatory cytokines, cell adhesion molecules, and chemotactic factors. Furthermore, lowering calcium ion concentration leads to increased mast cell stability which reduces further histamine release. First-generation antihistamines readily cross the blood-brain barrier and cause sedation and other adverse central nervous system (CNS) effects (e.g. nervousness and insomnia). Second-generation antihistamines are more selective for H1-receptors of the peripheral nervous system (PNS) and do not cross the blood-brain barrier. Consequently, these newer drugs elicit fewer adverse drug reactions.

## References
PMID 22035879, PMID 7913608, PMID 2174351, PMID 29126136, PMID 11118617, PMID 10760467, PMID 9628581, PMID 7945203, PMID 7852357, PMID 7500840, PMID 11176968, PMID 10049321, PMID 8898206, PMID 1385409, PMID 1309651, PMID 7916667, PMID 9880589, PMID 10766861